Stap2 (MGI:MGI:2147039)
Organism: Mus musculus
Type: Gene Ontology causal activity model

Annotated activities:
- Stap2 has protein binding; input Csf1r [physical interaction: PMID 12540842]
Other statements:
- Stap2 (located in plasma membrane) [direct assay: PMID 12540842]